OXT signalling
Organism: Homo sapiens
Source: CellChatDB v2

Ligand -> receptor pairs (+ joins subunits):
OXT -> OXTR (secreted signaling; KEGG: hsa04080)

Ligand-side genes: OXT (Oxytocin-neurophysin 1 proprotein)
Receptor genes: OXTR (Oxytocin receptor)